An enzyme class
Reactions measured:
- H2O + Folate <-> L-Glutamate + Pteroic acid
- H2O + Methotrexate <-> L-Glutamate + 4-Amino-N10-methylpteroic acid
- H2O + 5-Methyltetrahydrofolate <-> L-Glutamate + 5-Methylpteroate
- H2O + 5-Formyltetrahydrofolate <-> L-Glutamate + 5-Formylpteroate

EC 3.4.17.11, glutamate carboxypeptidase (SABIO-RK enzyme)
Other names: carboxypeptidase G; carboxypeptidase G1; carboxypeptidase G2; glutamyl carboxypeptidase; N-pteroyl-L-glutamate hydrolase
Class: Hydrolases > Acting on peptide bonds (peptide hydrolases) > Metallocarboxypeptidases